(12S)-hydroperoxyandamide (cpd45939) in ModelSEED biochemistry

formula C22H37NO4, charge 0, mass 379.539; SMILES CCCCC/C=C\C[C@@H](/C=C/C=C\C/C=C\CCCC(=O)NCCO)OO; InChIKey GCCVHONSOCKRRX-KUJNIBRASA-N

MetaCyc CPD-22252

Formed in:
- O2 + Anandamide => (12S)-hydroperoxyandamide (rxn59093)
Consumed in:
- Donor-H2 + (12S)-hydroperoxyandamide <=> H2O + Acceptor + (12S)-hydroxyandamide (rxn59992)